Olfr1446 (MGI:MGI:3031280)
Organism: Mus musculus
Type: Gene Ontology causal activity model

Annotated activities:
- Or5b96 acts causally upstream of or within G protein-coupled receptor signaling pathway [sequence alignment: PMID 14611657]
- Or5b96 acts causally upstream of or within sensory perception of smell [sequence alignment: PMID 14611657]
- Or5b96 has olfactory receptor activity [sequence alignment: PMID 14611657]
Other statements:
- Or5b96 (located in membrane) [sequence alignment: PMID 14611657]